Relations of Homo sapiens NUP160 in Comparative Toxicogenomics Database, through Pathway Commons
Gene-to-gene relations here were derived automatically, often by joining two papers through a shared chemical. They need not mean that one gene acts on the other.

NUP160 has its expression controlled by FGF2 [PMID 37664457]; NOG [PMID 27188386].
NUP160 has its state changed by AQP7 [PMID 11972053, 32406909]; AQP9 [PMID 11972053, 19341753, 32406909]; AS3MT [PMID 28537708, 32406909]; CTSL [PMID 23968587, 32406909]; GSTO1 [PMID 16930657, 32406909]; PNP [PMID 12928150, 19248796, 32406909]; SLCO1B1 [PMID 16479312, 32406909].
NUP160 is affected by (-)-epigallocatechin 3-gallate [PMID 22079256]; FR900359 [PMID 37730182]; Vitamin E [PMID 19244175]; acrolein [PMID 32699268, 32845096]; acrylamide [PMID 32763439]; all-trans-retinoic acid [PMID 33167477]; alpha-pinene [PMID 32699268]; arsenite(3-) [PMID 32406909]; benzo[a]pyrene diol epoxide I [PMID 26238291]; cadmium dichloride [PMID 24527689]; cisplatin [PMID 27392435]; clozapine [PMID 34122009]; dorsomorphin [PMID 27188386]; doxorubicin [PMID 29803840]; hydrogen peroxide [PMID 18951874]; ivermectin [PMID 32959892]; menadione [PMID 20044591]; nickel atom [PMID 24768652, 25583101]; ozone [PMID 32699268, 32845096, 35430440]; p-chloromercuribenzoic acid [PMID 26272509, 27188386]; piroxicam [PMID 21858171]; potassium chromate [PMID 22079256]; progesterone [PMID 18070364]; raloxifene hydrochloride [PMID 16497877]; ribonucleotide.
NUP160 is affected by silicon dioxide [PMID 25351596]; temozolomide [PMID 31758290]; testosterone [PMID 33359661]; valproic acid [PMID 23179753, 24383497, 24935251, 25192806, 26272509, 27188386 and 1 more]; volatile organic compound [PMID 32699268]; vorinostat [PMID 27188386].
NUP160 is in a complex with G3BP1.